# ARHGEF2-MAPK1-MAPK3-PXN complex

Organism: Homo sapiens
Source: CORUM
Cell line: Human lung endothelial cells
Purification: coimmunoprecipitation
Reference: PMID 24706358

Cyclic stretches in lung cells induce functional interactions between paxillin, p42/44 MAPK, and GEF-H1.

Subunits (4):
- ARHGEF2 (Rho/Rac guanine nucleotide exchange factor 2): Rho guanine nucleotide exchange factor 2
- MAPK1 (mitogen-activated protein kinase 1): Mitogen-activated protein kinase 1
- MAPK3 (mitogen-activated protein kinase 3): Mitogen-activated protein kinase 3
- PXN (paxillin): Paxillin

Synonyms: Paxillin-p42/44MAPK-GEF-H1 complex
Functions: positive regulation of Rho protein signal transduction; regulation of vascular permeability
